Target: CYP2J2
Class: enzyme
Family: CYP2 family: drug metabolising subset
Genes: human CYP2J2

Ligands:
Approved drug: terfenadine (inhibitor, inhibition; pIC50 5.1; human; PMID 16495056)
compound 4 [PMID: 16495056] (inhibitor, inhibition; pIC50 6.8; human; PMID 16495056)